3-carene biosynthesis

Organisms with evidence: Salvia stenophylla
Source: MetaCyc

Reactions in order:
1. geranyl diphosphate => (+)-3-carene + diphosphate (EC 4.2.3.107; RXN-8565)
   enzyme: 3-carene synthase [Picea abies], encoded by TPS-Car (Q84SM8)
   enzyme: 3-carene synthase [Salvia stenophylla], encoded by cs (Q8L5J7)
   enzyme: (+)-3-carene synthase [Picea abies], encoded by TPS-Lin (Q675L2)

Genes (3): TPS-Car, cs, TPS-Lin

Identifier: PWY-6451
Pathway class: Monoterpenoid Biosynthesis
Expected taxonomic range: Viridiplantae
Expected taxonomic range: Viridiplantae
References: PMID 10441373, 1595887, 12591260, 11027716

Summary:
The carane structural family of monoterpenes includes the unique (+)-3-carene with a bicyclic skeleton, this unusual monoterpene olefin is a major constituent of the turpentine of several Pinidae [PMID 10441373]. It is also found in trichomes of members of the Lamiaceae which has derivative monoterpenes from the carene precursor [PMID 11027716]. The abundant peltate glandular trichomes on Salvia stenophylla are storehouses of terpenoids [PMID 1595887]. The volatile oil extracted from this plant has 3 main terpenoid components; the monoterpene, (+)-3-carene (22%), the sesquiterpenoid (-)-α-bisabolol (44%) and the diterpenol manool (25%).

The enzyme responsible for the production of (+)-3-carene was cloned and characterized. The main product is (+)-3-carene (73%) and to a lesser extent, 4-carene, (4R)-limonene, β-myrcene and (+)-β-phellandrene. This single enzyme appears to be responsible for the production of all the monoterpenes in Salvia stenophylla essential oil [PMID 12591260]. The composition of the monoterpenes remained the same, in young, mature and old leaves [PMID 11027716]. This pathway has been curated as a distinct one from the oleoresin monoterpene volatiles biosynthesis pathway of conifers as the product here is formed as a component of essential oil, and not a resin.
